zingiberene
Rattus norvegicus, Comparative Toxicogenomics Database, MeSH C477983

Interactions in context:
- zingiberene inhibits the reaction [Isoproterenol results in increased expression of AKT1 mRNA] (PMID 33242989)
- zingiberene inhibits the reaction [Isoproterenol results in increased expression of BAX protein] (PMID 33242989)
- zingiberene inhibits the reaction [Isoproterenol results in decreased expression of BCL2 protein] (PMID 33242989)
- zingiberene inhibits the reaction [Isoproterenol results in increased expression of CASP3 protein] (PMID 33242989)
- zingiberene inhibits the reaction [Isoproterenol results in decreased activity of CAT protein] (PMID 33242989)
- zingiberene inhibits the reaction [Isoproterenol results in increased expression of CYCS protein] (PMID 33242989)
- zingiberene inhibits the reaction [Isoproterenol results in increased expression of IL1B mRNA] (PMID 33242989)
- zingiberene inhibits the reaction [Isoproterenol results in increased expression of IL1B protein] (PMID 33242989)
- zingiberene inhibits the reaction [Isoproterenol results in increased expression of IL6 mRNA] (PMID 33242989)
- zingiberene inhibits the reaction [Isoproterenol results in increased expression of IL6 protein] (PMID 33242989)
- zingiberene inhibits the reaction [Isoproterenol results in increased expression of MMP2 mRNA] (PMID 33242989)
- zingiberene inhibits the reaction [Isoproterenol results in increased expression of MMP9 mRNA] (PMID 33242989)
- zingiberene inhibits the reaction [Isoproterenol results in increased expression of NOS2 mRNA] (PMID 33242989)
- zingiberene inhibits the reaction [Isoproterenol results in increased expression of NOS3 mRNA] (PMID 33242989)
- zingiberene inhibits the reaction [Isoproterenol results in increased expression of RELA protein] (PMID 33242989)
- zingiberene inhibits the reaction [Isoproterenol results in increased expression of TNF mRNA] (PMID 33242989)
- zingiberene inhibits the reaction [Isoproterenol results in increased expression of TNF protein] (PMID 33242989)
- zingiberene inhibits the reaction [Isoproterenol results in increased expression of TNNI3 mRNA] (PMID 33242989)
- zingiberene inhibits the reaction [Isoproterenol results in increased expression of TNNI3 protein] (PMID 33242989)
- zingiberene inhibits the reaction [Isoproterenol results in increased expression of VEGFA mRNA] (PMID 33242989)

Effects on cell and tissue processes:
- zingiberene inhibits the reaction [Hydrogen Peroxide results in decreased cellular metabolic process], in Fetus, Cerebral Cortex, Cells, Cultured (PMID 24925361)
- zingiberene inhibits the reaction [[Isoproterenol affects cholesterol metabolic process] which results in decreased abundance of Cholesterol, HDL], in Plasma (PMID 33242989)
- zingiberene inhibits the reaction [[Isoproterenol affects cholesterol metabolic process] which results in increased abundance of Cholesterol], in Plasma (PMID 33242989)
- zingiberene inhibits the reaction [[Isoproterenol affects cholesterol metabolic process] which results in increased abundance of Cholesterol], in Heart (PMID 33242989)
- zingiberene inhibits the reaction [[Isoproterenol affects cholesterol metabolic process] which results in increased abundance of Cholesterol, LDL], in Plasma (PMID 33242989)
- zingiberene inhibits the reaction [[Isoproterenol affects cholesterol metabolic process] which results in increased abundance of Cholesterol, VLDL], in Plasma (PMID 33242989)
- zingiberene inhibits the reaction [Isoproterenol results in increased creatine kinase activity], in Serum (PMID 33242989)
- zingiberene inhibits the reaction [Hydrogen Peroxide results in increased detection of oxidative stress], in Fetus, Cerebral Cortex, Cells, Cultured (PMID 24925361)
- zingiberene inhibits the reaction [Hydrogen Peroxide results in increased DNA catabolic process, endonucleolytic], in Fetus, Cerebral Cortex, Cells, Cultured (PMID 24925361)
- zingiberene inhibits the reaction [[Hydrogen Peroxide results in increased DNA modification] which results in increased abundance of 8-Hydroxy-2'-Deoxyguanosine], in Fetus, Cerebral Cortex, Cells, Cultured, Intracellular Space (PMID 24925361)
- zingiberene inhibits the reaction [[Isoproterenol affects fatty acid metabolic process] which results in increased abundance of Fatty Acids, Nonesterified], in Plasma (PMID 33242989)
- zingiberene inhibits the reaction [[Isoproterenol affects fatty acid metabolic process] which results in increased abundance of Fatty Acids, Nonesterified], in Heart (PMID 33242989)
- zingiberene inhibits the reaction [[Isoproterenol affects glutathione metabolic process] which results in decreased abundance of Glutathione], in Plasma (PMID 33242989)
- zingiberene inhibits the reaction [[Isoproterenol affects glutathione metabolic process] which results in decreased abundance of Glutathione], in Heart (PMID 33242989)
- zingiberene inhibits the reaction [Isoproterenol results in decreased glutathione peroxidase activity], in Erythrocytes (PMID 33242989)
- zingiberene inhibits the reaction [Isoproterenol results in decreased glutathione peroxidase activity], in Heart (PMID 33242989)
- zingiberene inhibits the reaction [Hydrogen Peroxide results in increased lactate dehydrogenase activity], in Fetus, Cerebral Cortex, Cells, Cultured, Intracellular Space (PMID 24925361)
- zingiberene inhibits the reaction [[Isoproterenol results in increased lipid oxidation] which results in increased abundance of Lipid Peroxides], in Plasma (PMID 33242989)
- zingiberene inhibits the reaction [[Isoproterenol results in increased lipid oxidation] which results in increased abundance of Lipid Peroxides], in Heart (PMID 33242989)
- zingiberene inhibits the reaction [[Isoproterenol results in increased lipid oxidation] which results in increased abundance of Thiobarbituric Acid Reactive Substances], in Plasma (PMID 33242989)
- zingiberene inhibits the reaction [[Isoproterenol results in increased lipid oxidation] which results in increased abundance of Thiobarbituric Acid Reactive Substances], in Heart (PMID 33242989)
- zingiberene inhibits the reaction [[Isoproterenol affects phospholipid metabolic process] which results in decreased abundance of Phospholipids], in Heart (PMID 33242989)
- zingiberene inhibits the reaction [[Isoproterenol affects phospholipid metabolic process] which results in increased abundance of Phospholipids], in Plasma (PMID 33242989)
- zingiberene inhibits the reaction [Isoproterenol results in decreased superoxide dismutase activity], in Erythrocytes (PMID 33242989)
- zingiberene inhibits the reaction [Isoproterenol results in decreased superoxide dismutase activity], in Heart (PMID 33242989)
- zingiberene inhibits the reaction [[Isoproterenol affects triglyceride metabolic process] which results in increased abundance of Triglycerides], in Plasma (PMID 33242989)
- zingiberene inhibits the reaction [[Isoproterenol affects triglyceride metabolic process] which results in increased abundance of Triglycerides], in Heart (PMID 33242989)
